The mechanism of DAI‐triggered ferroptosis‐mediated activation of the cGAS‐STING pathway for initiating potent anti‐tumor immunity
Activation of cGAS‐STING Pathway by DAI‐Triggered Ferroptosis in CRC Cells Reprograms TAMs Balance to Promote Anti‐Tumor Immunity. Pengrui Cheng, et al. Cancer Sci. 2025 Dec;116(12). PMC12666479, F6

Schematic of the mechanism of DAI‐triggered ferroptosis‐mediated activation of the cGAS‐STING pathway for initiating potent anti‐tumor immunity. Created in BioRender. Cheng, P. (2025) https://BioRender.com/s9rowql

Text mining of the figure suggests these Homo sapiens genes: MLKL, SLC7A11, GPX4, CXCL10, IRF3, CGAS, ARG1, CD4
Text mining of the figure suggests these Mus musculus genes: Mlkl, Slc7a11, Gpx4, Cxcl10, Irf3, Cgas, Cd4
